SNRNP200 (small nuclear ribonucleoprotein 200kDa (U5))
Signalling relations curated in SPIKE. Organism: Homo sapiens.

- Member of: U5 snRNP (complex)
- Upstream: ATM regulates (effect not stated) SNRNP200 by phosphorylation. Shelly
- Interacts with: PRPF8 (Y2H) [PMID 17145710]; SNRNP40 (Y2H) [PMID 9774689, 17145710, 17353931]; GRB2 (Y2H) [PMID 18624398]; IKBKE (Y2H) [PMID 17145710, 17353931]; MCC (Y2H) [PMID 17145710, 17353931]; CD2BP2 (Y2H) [PMID 17145710, 17353931]; TOP1 (Y2H) [PMID 17145710]; EPB41 (Y2H) [PMID 17145710, 17353931]; SNRPB (Y2H) [PMID 17145710, 17353931]; APC (Y2H) [PMID 20936779]; CIAO1 (Y2H) [PMID 17145710, 17353931]; MYC (IP) [PMID 17353931]; YWHAB (Y2H) [PMID 15324660, 17145710]; RNPS1 (Y2H) [PMID 17145710, 17353931]; YWHAG (Y2H) [PMID 15324660, 17145710, 17353931]; VHL (Y2H) [PMID 17145710]; CASP4 (Y2H) [PMID 17145710]; MEGF10 (Y2H) [PMID 12421765, 17145710]; PRKAB1 (Y2H) [PMID 17145710, 17353931]; SF3A2 [PMID 17332742]